Pathway figure: Domain structure of Sina/Siah and its regulation in Drosophila and mammals
Paper: Seven in Absentia E3 Ubiquitin Ligases: Central Regulators of Neural Cell Fate and Neuronal Polarity. Taren Ong, et al. Front Cell Neurosci. 2017;11:322. PMC5646344, FIGURE 1
Candidate Homo sapiens genes, from OCR of the figure and alias matching: ATR, ATM, SP1, HIPK2, DYRK2, SIAH2, USP13, ETS2, TWIST1

Caption: Domain structure of Sina/Siah and its regulation in Drosophila and mammals. (A) Domain structure of Siah E3 ubiquitin ligase. (B) Schematic of the signaling pathway regulating the specification of the R7 photoreceptor. Sina is placed epistatically downstream of the drosophila Ras–MAPK cascade. Boss, bride of sevenless; Sev, sevenless; Grb, growth factor receptor bound protein; Sos, son of sevenless; Phyl, phyllopod; Ttk88, tramtrack88. (C) Schematic of the transcriptional and post-translational pathways involved in regulating Siah1b in mammals. In mice, Siah1b is regulated by p53 while human SIAH1 basal transcription is regulated by Sp1. Post-translationally, Siah1b is regulated through phosphorylation by JNK or ATM/ATM during events of cellular stress like apoptosis and DNA damage. (D) Schematic of the transcriptional and post-translational pathways involved in regulating Siah2 in mammals. Estrogen signaling and hypoxia upregulate Siah2 transcriptionally. Twist1 and Ets2 are transcription factors reported to activate transcription of Siah2. Post-transcriptionally, activity of Siah2 is regulated by phosphorylation by multiple kinases – Dryk2, p38, MAPK, and HIPK2, or via physical interaction with USP13. This figure is all original content.
